Organism: Homo sapiens

Subunits
Breast cancer type 1 susceptibility protein (BRCA1, UniProt P38398), EC 6.3.2.-. E3 ubiquitin-protein ligase that specifically mediates the formation of 'Lys-6'-linked polyubiquitin chains and plays a central role in DNA repair by facilitating cellular responses to DNA damage. It is unclear whether it also mediates the formation of other types of polyubiquitin chains. The E3 ubiquitin-protein ligase activity is required for its tumor suppressor function. The BRCA1-BARD1 heterodimer coordinates a diverse range of cellular pathways such as DNA damage repair, ubiquitination and transcriptional regulation to maintain genomic stability. Regulates centrosomal microtubule nucleation. Required for normal cell cycle progression from G2 to mitosis. Required for appropriate cell cycle arrests after ionizing irradiation in both the S-phase and the G2 phase of the cell cycle. Involved in transcriptional regulation of P21 in response to DNA damage. Required for FANCD2 targeting to sites of DNA damage. May function as a transcriptional regulator. Inhibits lipid synthesis by binding to inactive phosphorylated ACACA and preventing its dephosphorylation. Contributes to homologous recombination repair (HRR) via its direct interaction with PALB2, fine-tunes recombinational repair partly through its modulatory role in the PALB2-dependent loading of BRCA2-RAD51 repair machinery at DNA breaks. Component of the BRCA1-RBBP8 complex which regulates CHEK1 activation and controls cell cycle G2/M checkpoints on DNA damage via BRCA1-mediated ubiquitination of RBBP8.
LIM domain transcription factor LMO4 (LMO4, UniProt P61968). Probable transcriptional factor.
DNA endonuclease RBBP8 (RBBP8, UniProt Q99708), EC 3.1.-.-. Endonuclease that cooperates with the MRE11-RAD50-NBN (MRN) complex in processing meiotic and mitotic double-strand breaks (DSBs) by ensuring both resection and intrachromosomal association of the broken ends. Functions downstream of the MRN complex and ATM, promotes ATR activation and its recruitment to DSBs in the S/G2 phase facilitating the generation of ssDNA. Component of the BRCA1-RBBP8 complex that regulates CHEK1 activation and controls cell cycle G2/M checkpoints on DNA damage. Promotes microhomology-mediated alternative end joining (A-NHEJ) during class-switch recombination and plays an essential role in chromosomal translocations.

Enzyme or complex: BRCA1-LMO4-CTIP complex